Mapk8ip1 (MGI:MGI:1309464)
GO-CAM causal activity model. Organism: Mus musculus.

Annotated activities:
- Mapk8ip1 acts causally upstream of or within signal transduction [direct assay: PMID 9235893]
- Mapk8ip1 acts causally upstream of or within vesicle-mediated transport [direct assay: PMID 16301330]
- Mapk8ip1 acts causally upstream of or within negative regulation of intrinsic apoptotic signaling pathway [direct assay: PMID 10098834]
- Mapk8ip1 acts causally upstream of or within regulation of DNA-templated transcription [direct assay: PMID 9235893]
- Mapk8ip1 acts causally upstream of or within JUN phosphorylation [direct assay: PMID 9235893]
Other statements:
- Mapk8ip1 (located in axon (part of cerebellar cortex; part of Purkinje cell)) [direct assay: PMID 10712642]
- Mapk8ip1 (located in axon (part of hippocampus)) [direct assay: PMID 10712642]
- Mapk8ip1 (located in axonal growth cone) [sequence orthology: PMID 10712642]
- Mapk8ip1 (located in cell body (part of Purkinje cell; part of cerebellar cortex)) [direct assay: PMID 10712642]
- Mapk8ip1 (located in cytosol (part of brain)) [direct assay: PMID 10712642]
- Mapk8ip1 (located in dendrite (part of cerebellar cortex; part of Purkinje cell)) [direct assay: PMID 10712642]
- Mapk8ip1 (located in dendritic growth cone) [sequence orthology: PMID 10712642]
- Mapk8ip1 (located in dentate gyrus mossy fiber (part of hippocampus)) [direct assay: PMID 10712642]
- Mapk8ip1 (located in membrane (part of brain)) [direct assay: PMID 10712642]
- Mapk8ip1 (located in neuron projection) [direct assay: PMID 16301330]
- Mapk8ip1 (located in synapse (part of cerebellar cortex)) [direct assay: PMID 10712642]
- Mapk8ip1 (located in synapse (part of cerebral cortex)) [direct assay: PMID 10712642]
- Mapk8ip1 (located in synapse (part of hippocampus)) [direct assay: PMID 10712642]
- Mapk8ip1 (located in synapse (part of main olfactory bulb)) [direct assay: PMID 10712642]
- Mapk8ip1 (located in synapse (part of retina)) [direct assay: PMID 10712642]